Transcription factor: IRF2BPL (interferon regulatory factor 2 binding protein like)
Organism: Homo sapiens
Source: CollecTRI
Content: signed transcription factor to target gene interactions collected from curated and text-mined resources

Activated targets (1):
- GNRH1 (gonadotropin releasing hormone 1): GOA, SIGNOR; PMID 17627301

Repressed targets (4):
- IRF2BPL (interferon regulatory factor 2 binding protein like): NTNU curated; PMID 22209758
- KISS1 (KiSS-1 metastasis suppressor): NTNU curated, Pavlidis2021; PMID 21672609
- PDYN (prodynorphin): SIGNOR; PMID 17627301
- PENK (proenkephalin): GOA, SIGNOR; PMID 17627301
